F-actin monooxygenase
Rhea reaction RHEA:24722

Enzyme classification: EC 1.14.13.225, F-actin monooxygenase
Equation: L-methionyl(44)-[F-actin] + NADPH + O2 + H(+) = L-methionyl(44)-(R)-S-oxide-[F-actin] + NADP(+) + H2O
Participants:
- L-methionyl(44)-[F-actin]: GENERIC:12463; reactive part L-methionine residue (CHEBI:16044, position 44)
- NADPH [NADPH(4−)]: CHEBI:57783; formula C21H26N7O17P3, charge -4; SMILES NC(=O)C1=CN([C@@H]2O[C@H](COP(=O)([O-])OP(=O)([O-])OC[C@H]3O[C@@H](n4cnc5c(N)ncnc54)[C@H](OP(=O)([O-])[O-])[C@@H]3O)[C@@H](O)[C@H]2O)C=CC1
- O2 [dioxygen]: CHEBI:15379; formula O2, charge 0; SMILES O=O
- H(+) [hydron]: CHEBI:15378; formula H, charge 1; SMILES [H+]
- L-methionyl(44)-(R)-S-oxide-[F-actin]: GENERIC:12465; reactive part L-methionine (R)-S-oxide residue (CHEBI:45764, position 44)
- NADP(+) [NADP(3−)]: CHEBI:58349; formula C21H25N7O17P3, charge -3; SMILES NC(=O)c1ccc[n+]([C@@H]2O[C@H](COP(=O)([O-])OP(=O)([O-])OC[C@H]3O[C@@H](n4cnc5c(N)ncnc54)[C@H](OP(=O)([O-])[O-])[C@@H]3O)[C@@H](O)[C@H]2O)c1
- H2O [water]: CHEBI:15377; formula H2O, charge 0; SMILES O
Reaction SMILES (left to right): *N[C@@H](CCSC)C(*)=O.NC(=O)C1=CN([C@@H]2O[C@H](COP(=O)([O-])OP(=O)([O-])OC[C@H]3O[C@@H](N4C=NC5=C4N=CN=C5N)[C@H](OP(=O)([O-])[O-])[C@@H]3O)[C@@H](O)[C@H]2O)C=CC1.O=O.[H+]>>*N[C@@H](CC[S@@](C)=O)C(*)=O.NC(=O)C1=CC=C[N+]([C@@H]2O[C@H](COP(=O)([O-])OP(=O)([O-])OC[C@H]3O[C@@H](N4C=NC5=C4N=CN=C5N)[C@H](OP(=O)([O-])[O-])[C@@H]3O)[C@@H](O)[C@H]2O)=C1.[H]O[H]
Status: approved, chemically balanced.
Gene Ontology function: GO:0120501 F-actin monooxygenase activity
Cross-references: MetaCyc RXN-17512
Specific form of: L-methionyl-[F-actin] + NADPH + O2 + H(+) = L-methionyl-(R)-S-oxide-[F-actin] + NADP(+) + H2O (RHEA:51308)

Literature: PMID:24212093, PMID:20148037, PMID:22116028
